RHEA:79807: a ganglioside GT1aalpha (d18:1(4E)) + CMP-N-acetyl-beta-neuraminate = a ganglioside GQ1balpha (d18:1(4E)) + CMP + H(+)

Left side:
- a ganglioside GT1aalpha (d18:1(4E)) [α-Neu5Ac-(2→3)-β-D-Gal-(1→3)-[α-Neu5Ac-(2→6)]-β-D-GalNAc-(1→4)-[α-Neu5Ac-(2→3)]-β-D-Gal-(1→4)-β-D-Glc-(1↔1')-Cer(3−)]: CHEBI:78571; formula C78H127N5O47R, charge -3; SMILES *C(=O)N[C@@H](CO[C@@H]1O[C@H](CO)[C@@H](O[C@@H]2O[C@H](CO)[C@H](O[C@@H]3O[C@H](CO[C@]4(C(=O)[O-])C[C@H](O)[C@@H](NC(C)=O)[C@H]([C@H](O)[C@H](O)CO)O4)[C@H](O)[C@H](O[C@@H]4O[C@H](CO)[C@H](O)[C@H](O[C@]5(C(=O)[O-])C[C@H](O)[C@@H](NC(C)=O)[C@H]([C@H](O)[C@H](O)CO)O5)[C@H]4O)[C@H]3NC(C)=O)[C@H](O[C@]3(C(=O)[O-])C[C@H](O)[C@@H](NC(C)=O)[C@H]([C@H](O)[C@H](O)CO)O3)[C@H]2O)[C@H](O)[C@H]1O)[C@H](O)/C=C/CCCCCCCCCCCCC
- CMP-N-acetyl-beta-neuraminate [CMP-N-acetyl-β-neuraminate(2−)]: CHEBI:57812; formula C20H29N4O16P, charge -2; SMILES CC(=O)N[C@H]1[C@H]([C@H](O)[C@H](O)CO)O[C@](OP(=O)([O-])OC[C@H]2O[C@@H](n3ccc(N)nc3=O)[C@H](O)[C@@H]2O)(C(=O)[O-])C[C@@H]1O
Right side:
- a ganglioside GQ1balpha (d18:1(4E)) [α-Neu5Ac-(2→3)-β-D-Gal-(1→3)-[α-Neu5Ac-(2→6)]-β-D-GalNAc-(1→4)-[α-Neu5Ac-(2→8)-α-Neu5Ac-(2→3)]-β-D-Gal-(1→4)-β-D-Glc-(1↔1')-Cer(4−)]: CHEBI:78572; formula C89H143N6O55R, charge -4; SMILES *C(=O)N[C@@H](CO[C@@H]1O[C@H](CO)[C@@H](O[C@@H]2O[C@H](CO)[C@H](O[C@@H]3O[C@H](CO[C@]4(C(=O)[O-])C[C@H](O)[C@@H](NC(C)=O)[C@H]([C@H](O)[C@H](O)CO)O4)[C@H](O)[C@H](O[C@@H]4O[C@H](CO)[C@H](O)[C@H](O[C@]5(C(=O)[O-])C[C@H](O)[C@@H](NC(C)=O)[C@H]([C@H](O)[C@H](O)CO)O5)[C@H]4O)[C@H]3NC(C)=O)[C@H](O[C@]3(C(=O)[O-])C[C@H](O)[C@@H](NC(C)=O)[C@H]([C@H](O)[C@@H](CO)O[C@]4(C(=O)[O-])C[C@H](O)[C@@H](NC(C)=O)[C@H]([C@H](O)[C@H](O)CO)O4)O3)[C@H]2O)[C@H](O)[C@H]1O)[C@H](O)/C=C/CCCCCCCCCCCCC
- CMP [cytidine 5'-monophosphate(2−)]: CHEBI:60377; formula C9H12N3O8P, charge -2; SMILES Nc1ccn([C@@H]2O[C@H](COP(=O)([O-])[O-])[C@@H](O)[C@H]2O)c(=O)n1
- H(+) [hydron]: CHEBI:15378; formula H, charge 1; SMILES [H+]
Reaction SMILES (left to right): *C(=O)N[C@@H](CO[C@@H]1O[C@H](CO)[C@@H](O[C@@H]2O[C@H](CO)[C@H](O[C@@H]3O[C@H](CO[C@]4(C(=O)[O-])C[C@H](O)[C@@H](NC(C)=O)[C@]([H])([C@H](O)[C@H](O)CO)O4)[C@H](O)[C@H](O[C@@H]4O[C@H](CO)[C@H](O)[C@H](O[C@]5(C(=O)[O-])C[C@H](O)[C@@H](NC(C)=O)[C@]([H])([C@H](O)[C@H](O)CO)O5)[C@H]4O)[C@H]3NC(C)=O)[C@H](O[C@]3(C(=O)[O-])C[C@H](O)[C@@H](NC(C)=O)[C@]([H])([C@H](O)[C@H](O)CO)O3)[C@H]2O)[C@H](O)[C@H]1O)[C@H](O)/C=C/CCCCCCCCCCCCC.[H][C@@]1([C@H](O)[C@H](O)CO)O[C@](OP(=O)([O-])OC[C@H]2O[C@@H](N3C=CC(N)=NC3=O)[C@H](O)[C@@H]2O)(C(=O)[O-])C[C@H](O)[C@H]1NC(C)=O>>*C(=O)N[C@@H](CO[C@@H]1O[C@H](CO)[C@@H](O[C@@H]2O[C@H](CO)[C@H](O[C@@H]3O[C@H](CO[C@]4(C(=O)[O-])C[C@H](O)[C@@H](NC(C)=O)[C@]([H])([C@H](O)[C@H](O)CO)O4)[C@H](O)[C@H](O[C@@H]4O[C@H](CO)[C@H](O)[C@H](O[C@]5(C(=O)[O-])C[C@H](O)[C@@H](NC(C)=O)[C@]([H])([C@H](O)[C@H](O)CO)O5)[C@H]4O)[C@H]3NC(C)=O)[C@H](O[C@]3(C(=O)[O-])C[C@H](O)[C@@H](NC(C)=O)[C@]([H])([C@H](O)[C@@H](CO)O[C@]4(C(=O)[O-])C[C@H](O)[C@@H](NC(C)=O)[C@]([H])([C@H](O)[C@H](O)CO)O4)O3)[C@H]2O)[C@H](O)[C@H]1O)[C@H](O)/C=C/CCCCCCCCCCCCC.NC1=NC(=O)N([C@@H]2O[C@H](COP(=O)([O-])[O-])[C@@H](O)[C@H]2O)C=C1.[H+]
Status: preliminary, chemically balanced.
Specific form of: a ganglioside GT1a alpha + CMP-N-acetyl-beta-neuraminate = a ganglioside GQ1b alpha + CMP + H(+) (RHEA:79671)
